Regulator: COL3A1 (collagen type III alpha 1 chain)
Species: Homo sapiens
Database: CollecTRI2
Regulator class: candidate transcription cofactor
Content: signed links from curated resources and from text mining of abstracts (ExTRI2); counts in brackets are statements of an increase or a decrease

Activated targets (6):
- CD274 (CD274 molecule): ExTRI2 (2 up, 0 down); PMID 35930601
- PPARG (peroxisome proliferator activated receptor gamma): ExTRI2; PMID 33504048
- TNFRSF12A (TNF receptor superfamily member 12A): ExTRI2; PMID 26945694
- UCP1 (uncoupling protein 1): ExTRI2; PMID 30387133
- PPARGC1A (PPARG coactivator 1 alpha): ExTRI2; PMID 30387133
- CEBPA (CCAAT enhancer binding protein alpha): ExTRI2; PMID 33504048

Repressed targets (2):
- ICAM1 (intercellular adhesion molecule 1): ExTRI2; PMID 24399159
- VCAM1 (vascular cell adhesion molecule 1): ExTRI2; PMID 24399159

Targets with no sign in the literature, given a positive sign by the database's default rules (5):
- COL6A1 (collagen type VI alpha 1 chain): ExTRI2; PMID 33504048
- DLX2 (distal-less homeobox 2): ExTRI2; PMID 20034071
- DLX1 (distal-less homeobox 1): ExTRI2; PMID 20034071
- COL4A1 (collagen type IV alpha 1 chain): ExTRI2; PMID 33504048, 21268075
- FN1 (fibronectin 1): ExTRI2; PMID 33504048
